Pathway: NAD(+) biosynthesis
Organism: Maridesulfovibrio salexigens (strain ATCC 14822 / DSM 2638 / NCIMB 8403 / VKM B-1763) (Desulfovibrio salexigens)

Class: Cofactor biosynthesis

Sub-pathway: deamido-NAD(+) from nicotinate D-ribonucleotide
Step 1 of 1: Probable nicotinate-nucleotide adenylyltransferase, gene nadD (Desal_1536), UniProt C6BSC2, EC 2.7.7.18
  nicotinate beta-D-ribonucleotide + ATP + H(+) = deamido-NAD(+) + diphosphate [RHEA:22860]
  Function: Catalyzes the reversible adenylation of nicotinate mononucleotide (NaMN) to nicotinic acid adenine dinucleotide (NaAD).
  Evidence for the pathway: by sequence model
